ModelSEED biochemistry: compounds

2-benzoyloxy-3-butenylglucosinolate (cpd23420): formula C18H22NO11S2, charge -1, mass 493.0; SMILES C=CC(C/C(=N/OS(=O)(=O)[O-])S[C@@H]1O[C@H](CO)[C@@H](O)[C@H](O)[C@H]1O)OC(=O)c1ccccc1; InChIKey NCAVLZAQUKCVIQ-VRZAYVRFSA-M; MetaCyc CPD-12421; reaction: Benzoyl-CoA + 2-hydroxy-3-butenylglucosinolate <=> CoA + 2-benzoyloxy-3-butenylglucosinolate (rxn21838)
4-sinapoyloxybutylglucosinolate (cpd23421): formula C22H30NO14S2, charge -1, mass 597.0; SMILES COc1cc(/C=C/C(=O)OCCCC/C(=N/OS(=O)(=O)[O-])S[C@@H]2O[C@H](CO)[C@@H](O)[C@H](O)[C@H]2O)cc(OC)c1O; InChIKey QLYVNSUTQJZDJB-YFERVVOTSA-M; MetaCyc CPD-12422; reaction: Sinapoyl-CoA + 4-hydroxybutylglucosinolate <=> CoA + 4-sinapoyloxybutylglucosinolate (rxn21839)
2-sinapoyloxy-3-butenylglucosinolate (cpd23422): formula C22H28NO14S2, charge -1, mass 595.0; SMILES C=CC(C/C(=N/OS(=O)(=O)[O-])S[C@@H]1O[C@H](CO)[C@@H](O)[C@H](O)[C@H]1O)OC(=O)/C=C/c1cc(OC)c(O)c(OC)c1; InChIKey WJTPNROZULSXGJ-JDEQPLKTSA-M; MetaCyc CPD-12423; reaction: Sinapoyl-CoA + 2-hydroxy-3-butenylglucosinolate <=> CoA + 2-sinapoyloxy-3-butenylglucosinolate (rxn21840)
4-trans-(N,N-dimethylamino)cinnamaldehyde (cpd23423): formula C11H13NO, charge 0, mass 175.0; SMILES CN(C)c1ccc(/C=C/C=O)cc1; InChIKey RUKJCCIJLIMGEP-ONEGZZNKSA-N; synonyms (N,N-dimethylamino)cinnamaldehyde; MetaCyc CPD-12426
isocytosine (cpd23424): formula C4H5N3O, charge 0, mass 111.0; SMILES Nc1nccc(=O)[nH]1; InChIKey XQCZBXHVTFVIFE-UHFFFAOYSA-N; MetaCyc CPD-12428
beta-isopropenyl-pimelate (cpd23428): formula C10H14O4, charge -2, mass 200.0; SMILES C=C(C)C(CCCC(=O)[O-])CC(=O)[O-]; InChIKey OOJAVYUZAPJSNQ-UHFFFAOYSA-L; synonyms 3-(prop-1-en-2-yl)heptanedioate; beta-isopropenyl-pimelic acid; MetaCyc CPD-12445
(2Z,6Z,10Z,14Z,18Z,22Z,26Z,30Z,34Z,38E)-undecaprenyl diphosphate (cpd23434): formula C55H90O7P2, charge -2, mass 926.0; SMILES CC(C)=CCC/C(C)=C/CC/C(C)=C\CC/C(C)=C\CC/C(C)=C\CC/C(C)=C\CC/C(C)=C\CC/C(C)=C\CC/C(C)=C\CC/C(C)=C\CC/C(C)=C\COP(=O)([O-])OP(=O)([O-])O; InChIKey NTXGVHCCXVHYCL-GTVVQKTFSA-L; synonyms omega, mono-E, poly-Z-undecaprenyl diphosphate; omega, mono-trans, poly-cis-undecaprenyl diphosphate; MetaCyc CPD-12459
(2Z,6Z,10Z,14Z,18Z,22Z,26Z,30Z,34Z,38Z,42E)-dodecaprenyl diphosphate (cpd23435): formula C60H98O7P2, charge -2, mass 994.0; SMILES CC(C)=CCC/C(C)=C/CC/C(C)=C\CC/C(C)=C\CC/C(C)=C\CC/C(C)=C\CC/C(C)=C\CC/C(C)=C\CC/C(C)=C\CC/C(C)=C\CC/C(C)=C\CC/C(C)=C\COP(=O)([O-])OP(=O)([O-])O; InChIKey WURMRKUXTPWSRM-IKHYFIKWSA-L; synonyms omega, mono-E,poly-Z-dodecaprenyl diphosphate; omega, mono-trans,deca-cis-dodecaprenyl diphosphate; omega, mono-trans,poly-cis-dodecaprenyl diphosphate; MetaCyc CPD-12460; reaction: 9 Isopentenyldiphosphate + (2Z,6E)-Farnesyl diphosphate => 9 PPi + (2Z,6Z,10Z,14Z,18Z,22Z,26Z,30Z,34Z,38Z,42E)-dodecaprenyl diphosphate (rxn21867)
menthene (cpd23439): formula C10H18, charge 0, mass 138.0; SMILES CC1=CC[C@@H](C(C)C)CC1; InChIKey FAMJUFMHYAFYNU-SNVBAGLBSA-N; synonyms (-)-p-mentha-1-ene; (-)-carvomenthene; (4S)-1-p-menthene; (4S)-1-methyl-4-(propan-2-yl)cyclohex-1-ene; (S)-1-p-menthene; MetaCyc CPD-12466
3,3'-dinitrodiphenyl disulfide (cpd23441): formula C12H8N2O4S2, charge 0, mass 308.0; SMILES O=[N+]([O-])c1cccc(SSc2cccc([N+](=O)[O-])c2)c1; InChIKey ODOFDWDUSSFUMN-UHFFFAOYSA-N; synonyms 3-nitrophenyl disulfide; m,m'-dinitrodiphenyl disulfide; Hinagen; Megasul; bis(3-nitrophenyl) disulfide; bis(m-nitrophenyl) disulfide; nitrophenide; MetaCyc CPD-12468
CTQ (cpd23442): formula C14H13N3O4R4S, charge 2; SMILES *[NH2+][C@@H](C=C1C=Nc2c(O)c(O)cc(SC[C@H]([NH2+]*)C(*)=O)c21)C(*)=O; synonyms CPD-12470; cysteine tryptophylquinone; MetaCyc CPD-12470; reaction: O2 + PEPTIDE-TRYPTOPHAN + PROT-CYS <=> 4 H+ + CTQ (rxn47391)
S-benzyl phenylmethanethiosulfinate (cpd23445): formula C14H14OS2, charge 0, mass 262.0; SMILES O=S(Cc1ccccc1)SCc1ccccc1; InChIKey VUJONJHZKSZFSA-UHFFFAOYSA-N; synonyms petivericin; MetaCyc CPD-12487; reaction: 2 PMSA => H2O + S-benzyl phenylmethanethiosulfinate (rxn21912)
3-methylurate (cpd23446): formula C6H6N4O3, charge 0, mass 182.0; SMILES Cn1c(=O)[nH]c(=O)c2[nH]c(=O)[nH]c21; InChIKey ODCYDGXXCHTFIR-UHFFFAOYSA-N; synonyms 3-methyluric acid; MetaCyc CPD-12489; reaction: 3-Methylxanthine => 3-methylurate (rxn23396)
2,3-Dimethoxy-5-methyl-6-(geranylgeranyl)-1,4-benzoquinone (cpd23449): formula C29H42O4, charge 0, mass 454.0; SMILES COC1=C(OC)C(=O)C(C/C=C(\C)CC/C=C(\C)CC/C=C(\C)CCC=C(C)C)=C(C)C1=O; InChIKey XGCJRRDNIMSYNC-INVBOZNNSA-N; synonyms UQ4; ubiquinone-4; MetaCyc CPD-12492
MMP (cpd23450): formula C9H12N3O9P, charge -2, mass 339.0; SMILES NC(=O)c1ncn([C@@H]2O[C@H](COP(=O)([O-])[O-])[C@@H](O)[C@H]2O)c1O; InChIKey KTKAFSMJDTUUAN-UUOKFMHZSA-L; synonyms bredinin 5'-monophosphate; mizoribine 5'-monophosphate; MetaCyc CPD-12503
bredinin (cpd23451): formula C9H13N3O6, charge 0, mass 259.0; SMILES NC(=O)c1ncn([C@@H]2O[C@H](CO)[C@@H](O)[C@H]2O)c1O; InChIKey HZQDCMWJEBCWBR-UUOKFMHZSA-N; synonyms mizoribine; MetaCyc CPD-12504
O(2),1,9-trimethylurate (cpd23454): formula C8H10N4O3, charge 0, mass 210.0; SMILES COc1nc2c([nH]c(=O)n2C)c(=O)n1C; InChIKey IDVFNSHOEYLXJD-UHFFFAOYSA-N; synonyms O(2),1,9-trimethyluric acid; liberine; MetaCyc CPD-12507; reaction: H+ + O(2),1,7,9-tetramethylurate + Demethylated-methyl-acceptors <=> O(2),1,9-trimethylurate + Methylated-methyl-acceptors (rxn21934)
UDP-alpha-L-arabinofuranose (cpd23455): formula C14H20N2O16P2, charge -2, mass 536.0; SMILES O=c1ccn([C@@H]2O[C@H](COP(=O)([O-])OP(=O)([O-])O[C@@H]3O[C@@H](CO)[C@H](O)[C@H]3O)[C@@H](O)[C@H]2O)c(=O)[nH]1; InChIKey QGNZSCRNMXQWNR-YDXBSWQDSA-L; MetaCyc CPD-12512
UDP-alpha-L-arabinopyranose (cpd23456): formula C14H20N2O16P2, charge -2, mass 536.0; SMILES O=c1ccn([C@@H]2O[C@H](COP(=O)([O-])OP(=O)([O-])O[C@@H]3OC[C@H](O)[C@H](O)[C@H]3O)[C@@H](O)[C@H]2O)c(=O)[nH]1; InChIKey DQQDLYVHOTZLOR-YDXBSWQDSA-L; MetaCyc CPD-12514
N-acetyl-beta-D-galactosamine 4-sulfate (cpd23458): formula C8H14NO9S, charge -1, mass 301.0; SMILES CC(=O)N[C@@H]1[C@@H](O)[C@@H](OS(=O)(=O)[O-])[C@@H](CO)O[C@H]1O; InChIKey WHCJUIFHMJFEFZ-UIAUGNHASA-M; synonyms N-acetyl-beta-D-galactosamine 4-O-sulfate; MetaCyc CPD-12516
2-O-sulfated iduronate (cpd23459): formula C6H8O10S, charge -2, mass 274.0; SMILES O=C([O-])[C@@H]1O[C@@H](O)[C@H](OS(=O)(=O)[O-])[C@@H](O)[C@@H]1O; InChIKey COJBCAMFZDFGFK-VCSGLWQLSA-L; synonyms 2-O-sulfated iduronic acid; 2-O-sulfo-alpha-L-iduronate; 2-O-sulfo-alpha-L-iduronic acid; IdoA(2S); IdoUA(2S); alpha-L-iduronate 2-O-sulfate; MetaCyc CPD-12518
2'-deoxyuridine 5'-alpha,beta-imido-diphosphate (cpd23460): formula C9H12N3O10P2, charge -3, mass 389.0; SMILES O=c1ccn([C@H]2C[C@H](O)[C@@H](COP(=O)([O-])NP(=O)([O-])[O-])O2)c(=O)[nH]1; InChIKey COFNIXBQVWFHTR-SHYZEUOFSA-K; synonyms alpha,beta imido dUDP; MetaCyc CPD-12520
alpha-D-galacturonate (cpd23461): formula C6H9O7, charge -1, mass 194.0; SMILES O=C([O-])[C@H]1O[C@H](O)[C@H](O)[C@@H](O)[C@H]1O; InChIKey AEMOLEFTQBMNLQ-BKBMJHBISA-M; synonyms alpha-D-galactopyranuronate; alpha-D-galacturonic acid; MetaCyc CPD-12523; ChEBI 58658; reaction: H2O => alpha-D-galacturonate (rxn48885)
N-acetyl-D-galactosamine 4,6-bissulfate (cpd23462): formula C8H13NO12S2, charge -2, mass 381.0; SMILES CC(=O)N[C@@H]1[C@@H](O)[C@@H](OS(=O)(=O)[O-])[C@@H](COS(=O)(=O)[O-])O[C@H]1O; InChIKey KWDXXNWKTRGMDM-UIAUGNHASA-L; synonyms N-acetyl-D-galactosamine 4,6-disulfate; MetaCyc CPD-12526
2-O-sulfo-beta-D-glucuronate (cpd23463): formula C6H8O10S, charge -2, mass 274.0; SMILES O=C([O-])[C@H]1O[C@@H](O)[C@H](OS(=O)(=O)[O-])[C@@H](O)[C@@H]1O; InChIKey COJBCAMFZDFGFK-AZLKCVHYSA-L; synonyms 2-O-sulfo-beta-D-glucuronic acid; GlcA2S; MetaCyc CPD-12527
GlcNS (cpd23464): formula C6H12NO8S, charge -1, mass 259.0; SMILES O=S(=O)([O-])N[C@@H]1[C@@H](O)[C@H](O)[C@@H](CO)O[C@@H]1O; InChIKey PRDZVHCOEWJPOB-UKFBFLRUSA-M; synonyms alpha-D-N-sulfoglucosamine; MetaCyc CPD-12532
2-N,6-O-disulfo-alpha-D-glucosamine (cpd23465): formula C6H11NO11S2, charge -2, mass 339.0; SMILES O=S(=O)([O-])N[C@@H]1[C@@H](O)[C@H](O)[C@@H](COS(=O)(=O)[O-])O[C@@H]1O; InChIKey DQTRACMFIGDHSN-UKFBFLRUSA-L; synonyms 2-deoxy-2-sulfamido-6-O-sulfo-alpha-D-glucopyranose; 6-O-sulfated, N-sulfated glucosamine; GlcNS(6S); alpha-D-N-sulfoglucosamine 6-O-sulfate; alpha-D-N-sulfoglucosamine-6-O-sulfate; MetaCyc CPD-12533
alpha-D-fructuronate (cpd23466): formula C6H9O7, charge -1, mass 194.0; SMILES O=C([O-])[C@H]1O[C@@](O)(CO)[C@@H](O)[C@@H]1O; InChIKey PTCIWUZVDIQTOW-SYXVZTBSSA-M; synonyms alpha-D-fructuronic acid; MetaCyc CPD-12536
beta-D-fructuronate (cpd23467): formula C6H9O7, charge -1, mass 194.0; SMILES O=C([O-])[C@H]1O[C@](O)(CO)[C@@H](O)[C@@H]1O; InChIKey PTCIWUZVDIQTOW-SHPLCBCASA-M; synonyms beta-D-fructuronic acid; MetaCyc CPD-12537
alpha-D-glucosamine 6-O-sulfate (cpd23470): formula C6H13NO8S, charge 0, mass 259.0; SMILES [NH3+][C@@H]1[C@@H](O)[C@H](O)[C@@H](COS(=O)(=O)[O-])O[C@@H]1O; InChIKey MTDHILKWIRSIHB-UKFBFLRUSA-N; synonyms alpha-D-glucosamine 6-sulfate; alpha-D-glucosamine-6-sulfate; MetaCyc CPD-12544
2-N,3-O-disulfo-alpha-D-glucosamine (cpd23471): formula C6H11NO11S2, charge -2, mass 339.0; SMILES O=S(=O)([O-])N[C@@H]1[C@@H](OS(=O)(=O)[O-])[C@H](O)[C@@H](CO)O[C@@H]1O; InChIKey AJBMJMMLWNUEAC-UKFBFLRUSA-L; synonyms 2-deoxy-2-sulfamido-3-O-sulfo-alpha-D-glucopyranose; 3-O-sulfated, N-sulfated glucosamine; GlcNS(3S); alpha-D-N-sulfoglucosamine 3-O-sulfate; alpha-D-N-sulfoglucosamine-3-O-sulfate; MetaCyc CPD-12545
3'-azido-3'-deoxythymidine 5'phosphate (cpd23472): formula C10H12N5O7P, charge -2, mass 347.0; SMILES Cc1cn([C@H]2C[C@H](N=[N+]=[N-])[C@@H](COP(=O)([O-])[O-])O2)c(=O)[nH]c1=O; InChIKey OIFWQOKDSPDILA-XLPZGREQSA-L; synonyms 3'-azido-3'-deoxythymidine 5'-phosphate; 3'-azido-3'-deoxythymidine monophosphate; AZTMP; ZDVMP; Zidovudine 5'-monophosphate; Zidovudine monophosphate; MetaCyc CPD-12546
3-benzosemiquinone (cpd23473): formula C6H5O2, charge 0, mass 110.0; SMILES [O]c1cccc(O)c1; InChIKey GYUBJLLHIYIXSA-UHFFFAOYSA-N; synonyms m-benzosemiquinone; meta-benzosemiquinone; MetaCyc CPD-12561; reaction: O2 + 4 Resorcin => 2 H2O + 4 3-benzosemiquinone (rxn36754)
alpha-N-acetyl-D-glucosamine 3-O-sulfate (cpd23474): formula C8H14NO9S, charge -1, mass 301.0; SMILES CC(=O)N[C@@H]1[C@@H](OS(=O)(=O)[O-])[C@H](O)[C@@H](CO)O[C@@H]1O; InChIKey BASJVTDRMPIZAS-PVFLNQBWSA-M; synonyms alpha-N-acetyl-D-glucosamine 3-sulfate; MetaCyc CPD-12567
1,2-diaminopropane (cpd23475): formula C3H12N2, charge 2, mass 74.0; SMILES CC([NH3+])C[NH3+]; InChIKey AOHJOMMDDJHIJH-UHFFFAOYSA-P; synonyms 1,2-propanediamine; propane-1,2-diamine; propylenediamine; MetaCyc CPD-12574
chrysobactin (cpd23481): formula C16H23N3O7, charge 0, mass 369.0; SMILES [NH3+]CCCCC(NC(=O)c1cccc(O)c1O)C(=O)NC(CO)C(=O)[O-]; InChIKey NNTXFOAPABMVEG-UHFFFAOYSA-N; MetaCyc CPD-12582
hyaluronate beta1,4 oligosaccharide (cpd23482): formula C28H42N2O23, charge -2, mass 397.0; SMILES CC(=O)N[C@H]1[C@H](O[C@H]2[C@H](O)[C@@H](O)[C@H](O[C@H]3[C@H](O)[C@@H](CO)O[C@@H](O[C@H]4[C@H](O)[C@@H](O)C(O)O[C@@H]4C(=O)[O-])[C@@H]3NC(C)=O)O[C@@H]2C(=O)[O-])O[C@H](CO)[C@@H](O)[C@@H]1O; InChIKey UUIOBSMRTZOIBC-GFDBXWJMSA-L; synonyms hyaluronate tetrasaccharide; MetaCyc CPD-12583; reaction: H2O + Hyaluronan <=> hyaluronate beta1,4 oligosaccharide (rxn17959)
staphyloferrin A (cpd23484): formula C17H19N2O14, charge -5, mass 480.0; SMILES O=C([O-])CC(O)(CC(=O)NCCC[C@@H](NC(=O)CC(O)(CC(=O)[O-])C(=O)[O-])C(=O)[O-])C(=O)[O-]; InChIKey VJSIXUQLTJCRCS-DFQXCPINSA-I; synonyms 2-[2-({(1R)-1-carboxy-4-[(3,4-dicarboxy-3-hydroxybutanoyl)amino]butyl}amino)-2-oxoethyl]-2-hydroxysuccinate; N2-[(R)-citryl],N5-[(S)-citryl]-D-ornithine; N2,N5-di-(1-oxo-3-hydroxy-3,4-dicarboxybutyl)-D-ornithine; MetaCyc CPD-12589; ChEBI 142973; reaction: ATP + Citrate + 3-[(2-aminopentan-5-oylcarbamoyl)methyl]-3-hydroxybutanoate <=> PPi + AMP + H+ + staphyloferrin A (rxn48321)